# Ncam1
Organism: Mus musculus
Protein name: Neural cell adhesion molecule 1

Receptors in cell-cell communication lists:
- Fgfr1 (Fibroblast growth factor receptor 1): listed by Baccin 2020, Cain 2020, CellChatDB v2, CellTalkDB, ConnectomeDB2025, LIANA mouse consensus, NicheNet v1, Skelly 2018; NCAM signalling; cell-cell contact; inferred from the human pair; predicted; membrane ligand; curators' verdict: correct; PMID 12791257, 12121226
- Fgfr2 (Fibroblast growth factor receptor 2): listed by Baccin 2020, Cain 2020, ConnectomeDB2025, LIANA mouse consensus, NicheNet v1, Skelly 2018; inferred from the human pair; predicted; membrane ligand; curators' verdict: correct; PMID 12121226, 21710437
- Robo1 (Roundabout homolog 1): listed by Baccin 2020, Cain 2020, ConnectomeDB2025, LIANA mouse consensus, NicheNet v1, Skelly 2018; inferred from the human pair; membrane ligand; curators' verdict: not expressed; PMID 16226035
- Robo3 (Roundabout homolog 3): listed by Baccin 2020, Cain 2020, ConnectomeDB2025, LIANA mouse consensus, NicheNet v1, Skelly 2018; inferred from the human pair; membrane ligand; curators' verdict: correct; PMID 16226035
- Gfra1 (GDNF family receptor alpha-1): listed by Baccin 2020, Cain 2020, LIANA mouse consensus, NicheNet v1, Skelly 2018; predicted; membrane ligand; curators' verdict: incorrect; PMID 12837245
- Ncam1 (Neural cell adhesion molecule 1): listed by Baccin 2020, CellChatDB v2, ConnectomeDB2025, NicheNet v1; NCAM signalling; cell-cell contact; KEGG: mmu04514; inferred from the human pair; membrane ligand; curators' verdict: correct; PMID 15118102, 16510522
- Cacna1c (Voltage-dependent L-type calcium channel subunit alpha-1C): listed by Cain 2020, LIANA mouse consensus, Skelly 2018
- L1cam (Neural cell adhesion molecule L1): listed by Baccin 2020, CellChatDB v2, NicheNet v1; NCAM signalling; cell-cell contact; KEGG: mmu04514; predicted; membrane ligand; curators' verdict: correct
- Ptpra (Receptor-type tyrosine-protein phosphatase alpha): listed by Cain 2020, LIANA mouse consensus, Skelly 2018
- Cntn2 (Contactin-2): listed by ConnectomeDB2025, NicheNet v1; inferred from the human pair; predicted; PMID 12139915, 8663515
- Ncam2 (Neural cell adhesion molecule 2): listed by CellChatDB v2, LIANA mouse consensus; NCAM signalling; cell-cell contact; KEGG: mmu04514
- Ptprz1 (Receptor-type tyrosine-protein phosphatase zeta): listed by Baccin 2020, LIANA mouse consensus; membrane ligand; curators' verdict: correct; PMID 9117260
- Cntn1 (Contactin-1): listed by ConnectomeDB2025; inferred from the human pair; PMID 12139915
- Egfr (Epidermal growth factor receptor): listed by NicheNet v1; predicted
- Ntrk1 (High affinity nerve growth factor receptor): listed by NicheNet v1; predicted
- Siglecg (Sialic acid-binding Ig-like lectin 10): listed by ConnectomeDB2025; inferred from the human pair; PMID 20203208